MNXR112692: feruloyl-CoA:putrescine feruloyltransferase

Reaction: Subaphyllin (MNXM11565) + 2 H(+) (MNXM1) + CoA (MNXM727276) = putrescine (MNXM118) + (E)-feruloyl-CoA (MNXM1369395)
Mass and charge balanced.
EC numbers: 2.3.1.-

The same reaction in each source database:
- KEGG R09257 (feruloyl-CoA:putrescine feruloyltransferase): Feruloyl-CoA + Putrescine <=> CoA + Feruloylputrescine
- ModelSEED rxn16117 (feruloyl-CoA:putrescine feruloyltransferase; R09257): Putrescine + Feruloyl-CoA = CoA + H+ + Subaphyllin
